EC 3.4.24.87: ADAMTS13 endopeptidase

Reaction catalysed:
- The enzyme cleaves the von Willebrand factor at bond 842-Tyr-|-Met-843 within the A2 domain
Other names: ADAMTS13 peptidase; ADAMTS VWF cleaving metalloprotease; Upshaw factor; von Willebrand factor cleaving protease; vWF-cleaving protease; vWF-degrading protease
Comments:
- Belongs to peptidase family M12.
Class: Hydrolases (EC 3.-.-.-) > Acting on peptide bonds (peptidases) (EC 3.4.-.-) > Metalloendopeptidases (EC 3.4.24.-)
Cofactors recorded on its proteins: Zn(2+) (2), Ca(2+) (2)

Swiss-Prot proteins (2 in 2 organisms):
- Homo sapiens (Human): ADAMTS13 (Q76LX8)
- Mus musculus (Mouse): Adamts13 (Q769J6)
